Grm8 (MGI:MGI:1351345)
GO-CAM causal activity model. Organism: Mus musculus.

Annotated activities:
- Grm8 has group III metabotropic glutamate receptor activity [direct assay: PMID 7722646]